myo52
Schizosaccharomyces pombe, Gene Ontology annotations (PomBase)

Regulator gene: SPCC1919.10c, myosin type V

Targets (1):
- fus1 (SPAC20G4.02c), formin Fus1: target of microfilament motor activity, experiment, during or as part of mating projection actin fusion focus assembly, PMID 41335110
